Relations of Homo sapiens TRIM54 in Comparative Toxicogenomics Database, through Pathway Commons
This database curates links between chemicals and genes. Its gene-to-gene pairs are inferred by rule, often only because both genes are linked to the same chemical, so the cited papers may not show a direct effect.

TRIM54 is affected by 5-aza-2'-deoxycytidine [PMID 23300844]; Arsenic [PMID 25304211]; CGP 52608 [PMID 28238834]; aflatoxin B1 [PMID 27153756]; aristolochic acid A [PMID 33212167]; benzo[a]pyrene [PMID 27901495, 32234424]; copper(II) sulfate [PMID 19549813]; doxorubicin [PMID 29803840]; sulforaphane [PMID 31838189]; sunitinib [PMID 31533062]; valproic acid [PMID 29154799].
TRIM54 is in a complex with RORA.